MNXR196106: chalcone synthase

Reaction: 3 malonyl-CoA + cinnamoyl-CoA = 3 CO2 + H(+) + pinocembrin chalcone + 4 CoA
Mass and charge balanced.
Compounds:
- malonyl-CoA (MNXM1106093; chebi:57384), C24H33N7O19P3S, charge -5, SMILES CC(C)(COP(=O)([O-])OP(=O)([O-])OC[C@H]1O[C@@H](N2C=NC3=C2N=CN=C3N)[C@H](O)[C@@H]1OP(=O)([O-])[O-])[C@@H](O)C(=O)NCCC(=O)NCCSC(=O)CC(=O)[O-]
- cinnamoyl-CoA (MNXM1372621; chebi:15463), C30H42N7O17P3S, charge 0, SMILES CC(C)(COP(=O)(O)OP(=O)(O)OC[C@H]1O[C@@H](N2C=NC3=C2N=CN=C3N)[C@H](O)[C@@H]1OP(=O)(O)O)[C@@H](O)C(=O)NCCC(=O)NCCSC(=O)C=CC1=CC=CC=C1
- CO2 (MNXM13; chebi:16526), CO2, charge 0, SMILES O=C=O
- H(+) (MNXM1; mnx:PROTON), H, charge 1, SMILES [H+]
- pinocembrin chalcone (MNXM5901; chebi:80484), C15H12O4, charge 0, SMILES O=C(/C=C/C1=CC=CC=C1)C1=C(O)C=C(O)C=C1O
- CoA (MNXM727276; chebi:57287), C21H32N7O16P3S, charge -4, SMILES CC(C)(COP(=O)([O-])OP(=O)([O-])OC[C@H]1O[C@@H](N2C=NC3=C2N=CN=C3N)[C@H](O)[C@@H]1OP(=O)([O-])[O-])[C@@H](O)C(=O)NCCC(=O)NCCS
EC numbers: 2.3.1.74 (chalcone synthase)

The same reaction in each source database:
- SABIO-RK 8192: 3 Malonyl-CoA + Cinnamoyl-CoA = 4 Coenzyme A + 3 CO2 + 2',4',6'-Trihydroxychalcone
